Pathway figure: Canonical Type I IFN and non-canonical JAK1-and IFNAR2-independent IFNB signaling pathways
Paper: Distinct Single Cell Gene Expression in Peripheral Blood Monocytes Correlates With Tumor Necrosis Factor Inhibitor Treatment Response Groups Defined by Type I Interferon in Rheumatoid Arthritis. Theresa L. Wampler Muskardin, et al. Front Immunol. 2020;11:1384. PMC7378891, Figure 4
Text mining of the figure suggests these Homo sapiens genes: JAK1, IFNAR1, IFNAR2, TYK2, STAT2, STAT1, IRF9, TNF, IFI27

Caption: The canonical Type I IFN and non-canonical JAK1-and IFNAR2-independent IFNβ signaling pathways. The pattern of gene expression that differed between the patient groups could suggest that canonical T1IFN pathway signaling is increased in peripheral blood CL monocytes of RA patients who are likely to respond to TNFi, whereas Jak/STAT-independent IFNB-IFNAR1 signaling is increased in NC monocytes of those who are not likely to respond to TNFi.
